Compound: 3,4,4',5-Tetrachlorobiphenyl
KEGG compound C18114
Also called: PCB 81

[Properties]
* Formula: C12H6Cl4
* Exact mass: 289.9224
* Mol weight: 291.98

[Pathways]
* Dioxin degradation (map00621)

[Classification]
* Endocrine disrupting compounds > Dioxins and dioxin-like compounds > Non-ortho (coplanar) PCBs

[Cross-references]
* CAS: 70362-50-4
* PubChem: 96024331
* ChEBI: 81516
* NIKKAJI: J431.701G
